Organism: Homo sapiens

Regulation collected from pathway and interaction resources:
- PRKDC (DNA-dependent protein kinase catalytic subunit) activates [this gene product] [PhosphoSite, REACH, SIGNOR, Sparser, iPTMnet; PMID 24485452, 25550082, 25634214, 25691054, 28213314, 28942352, 32023813]
- ATF1 (Cyclic AMP-dependent transcription factor ATF-1) activates [this gene product] [SPIKE; PMID 12527906]
- AR (Androgen receptor) regulates transcription of [this gene product] [HTRIdb; PMID 20610535]
- MYC (Myc proto-oncogene protein) induces transcription of [this gene product] [DoRothEA-A, HTRI, HTRIdb, RegNetwork, TRED, DoRothEA confidence A; PMID 12747840]
- Transcription factors without a cited paper, each regulates transcription of [this gene product]: ATF1 [ARACNe-GTEx, HOCOMOCO, RegNetwork, TRED, DoRothEA confidence B]
- hsa-miR-590-3p targets the mRNA of [this gene product] [miRTarBase; PMID 38806777]
- Phosphorylation at Thr143 by PRKDC [PhosphoSite, REACH, SIGNOR, Sparser; PMID 24485452, 25550082, 25634214, 25691054, 28213314, 28942352, 32023813]
- Phosphorylation at Thr148 by PRKDC [PhosphoSite, REACH, SIGNOR, Sparser; PMID 24485452, 25691054, 28942352, 32023813]
- Binding partners, no direction known: GCNT1 [HINT, IntAct; PMID 23027862, 34473204]; MYO18A [HINT, IntAct, SPIKE; PMID 19837035, 24485452]; MYO18A [HINT, IntAct, SPIKE; PMID 19837035, 24485452]

Intercellular roles and location: intracellular, plasma membrane

Target: GOLPH3
Identifier: Q9H4A6
Protein name: Golgi phosphoprotein 3